L-lysine biosynthesis VI

Organism: Arabidopsis thaliana
Source: AraCyc 15.0

Reactions in order:
1. L-aspartate + ATP => L-aspartyl-4-phosphate + ADP (EC 2.7.2.4; ASPARTATEKIN-RXN)
   enzyme: aspartate kinase, encoded by AT3G02020.1; evidence: experimental, PMID 11569502
   enzyme: aspartate kinase, encoded by AK-HSDH1 (AT1G31230.1); activated by L-valine, L-serine, L-alanine, L-isoleucine, L-cysteine; inhibited by L-leucine; Km ATP 6500 µM, L-aspartate 2600 µM; evidence: experimental, PMID 16216875
   enzyme: aspartate kinase, encoded by AT3G02020.1; evidence: experimental, PMID 11569502. Note: This is a monofunctional aspartate kinase. The protein lacks the homoserine dehydrogenase domain. The enzyme activity was confirmed by functional complementation of a E. coli aspartate kinase mutant. No additional enzyme information is available.
   enzyme: aspartate kinase, encoded by AK-HSDH2 (AT4G19710.2); activated by L-cysteine, L-alanine, L-isoleucine, L-serine, L-leucine, L-valine; Km L-aspartate 6150 µM, ATP 2200 µM; evidence: experimental, PMID 16216875
   enzyme: aspartate kinase, encoded by AT5G14060.1; evidence: computational
   enzyme: aspartate kinase, encoded by AT5G13280.1; evidence: computational, PMID 9207839
2. H+ + NADPH + L-aspartyl-4-phosphate => NADP+ + phosphate + L-aspartate-semialdehyde (EC 1.2.1.11; ASPARTATE-SEMIALDEHYDE-DEHYDROGENASE-RXN)
   enzyme: aspartate semialdehyde dehydrogenase, encoded by AT1G14810.1; Km NADPH 92 µM; evidence: experimental, PMID 11812229. Note: The recombinant Arabidopsis ASDH showed cooperative behavior for aspartyl-4-phosphate with a K(0.5) value of 37 uM.
3. pyruvate + L-aspartate-semialdehyde => (2S,4S)-4-hydroxy-2,3,4,5-tetrahydrodipicolinate + H2O + H+ (EC 4.3.3.7; DIHYDRODIPICSYN-RXN)
   enzyme: dihydrodipicolinate synthase, encoded by AT3G60880.2; inhibited by L-lysine (allosteric); evidence: computational, experimental, PMID 10758475
   enzyme: dihydrodipicolinate synthase, encoded by AT2G45440.1; evidence: computational, experimental, PMID 11069709
4. (2S,4S)-4-hydroxy-2,3,4,5-tetrahydrodipicolinate + NADPH + H+ => (S)-2,3,4,5-tetrahydrodipicolinate + NADP+ + H2O (EC 1.17.1.8; RXN-14014)
   enzyme: AT5G52100, encoded by AT5G52100.1; evidence: computational
   enzyme: 4-hydroxy-tetrahydrodipicolinate reductase, encoded by AT3G59890.1, AT2G44040.1; evidence: computational
5. (S)-2,3,4,5-tetrahydrodipicolinate + L-glutamate + H2O + H+ <=> L,L-diaminopimelate + 2-oxoglutarate (EC 2.6.1.83; RXN-7737)
   enzyme: L,L-diaminopimelate aminotransferase, encoded by AT4G33680.1; cofactors: pyridoxal 5'-phosphate; Km L,L-diaminopimelate 67 µM, 2-oxoglutarate 8700 µM, L-glutamate 1900 µM, (S)-2,3,4,5-tetrahydrodipicolinate 38 µM; evidence: experimental, PMID 16361515. Note: The enzyme activity is specific towards L,L-DAP. meso-DAP, the isoform of L,L-DAP is not an effective substrate. L,L-DAP catalyzes a reversible reaction. Despite that the forward reaction towards lysine biosynthesis is unfavorable, the enzyme was shown to be involved in lysine biosynthesis under physiological conditions by functional complementation of the E.coli lysine biosynthesis double mutant of dapD and dapE.   In addition to Arabidopsis, the enzyme activity was detected from many photosynthetic organisms including a variety of vascular plants, moss, green alga, and cyanobacteria.
   enzyme: LL-diaminopimelate aminotransferase, encoded by AT2G13810.1; evidence: computational
6. L,L-diaminopimelate => meso-diaminopimelate (EC 5.1.1.7; DIAMINOPIMEPIM-RXN)
   enzyme: diaminopimelate epimerase, encoded by AT3G53580.1; evidence: computational, experimental, PMID 15652176
   enzyme: diaminopimelate epimerase, encoded by AT2G16520.1; evidence: computational
7. H+ + meso-diaminopimelate => CO2 + L-lysine (EC 4.1.1.20; DIAMINOPIMDECARB-RXN)
   enzyme: diaminopimelate decarboxylase, encoded by AT5G11880.1, AT3G14390.1; evidence: computational, experimental, PMID 15652176

Genes (17): AK3, AK-HSDH I, AK-HSDH II, CARAB-AK-LYS, AK-LYS1, AT1G14810, DHDPS1, DHDPS2, CRR1, AT3G59890, AT2G44040, AGD2, ALD1, AT3G53580, AT2G16520, AT5G11880, AT3G14390

Identifier: PWY-5097
Pathway class: L-lysine Biosynthesis
Part of: superpathway of L-lysine, L-threonine and L-methionine biosynthesis II
Evidence: experimental
References: PMID 15652176, 16361515, 8000011

Summary:
Lysine biosynthesis in plants was thought to be identical to the prokaryotic DAP (diaminopimelate) pathway that uses N-succinylated intermediates [PMID 15652176] (See L-lysine biosynthesis I in MetaCyc). However the Arabidopsis genome does not contain a tetrahydrodipicolinate succinylase homolog catalyzing reaction EC 2.3.1.117. Further more, the Arabidopsis homologs of N-succinyldiaminopimelate-aminotransferase and N-succinyl-L-diaminopimelate desuccinylase, catalyzing the consequent steps 2.6.1.17 and 3.5.1.18, respectively, are not likely to function in lysine biosynthesis[PMID 15652176]. It suggested that plants may synthesize lysine via an enzyme that by pass the three reactions by directly converting tetrahydrodipicolinate to L,L-diaminopimelate. An recent article by Hudson and colleagues [PMID 16361515] indeed demonstrated that Arabidopsis has an functional L,L-diaminopimelate aminotransferase that fulfills the catalytic activity. In addition, this enzymatic activity was detected in several other plant species including soybean, spinach, and moss (P. patens) [PMID 16361515]. The Arabidopsis enzyme catalyzes a reversible reaction. Although the forward reaction towards lysine biosynthesis is unfavorable, the enzyme was shown to be involved in lysine biosynthesis under physiological conditions by functional complementation of the E.coli lysine biosynthesis double mutant of dapD and dapE. The first committed enzyme of lysine biosynthesis, dihydrodipicolinate synthase, is feedback regulated by lysine[PMID 8000011]. Its catalyzed reaction is the rate-limiting step for lysine biosynthesis. L,L-diaminopimelate aminotransferase may impose another regulation point of lysine biosynthesis. Using maize cultured embryo cells, it was shown that the overall rate of lysine synthesis is in the same range of the forward reaction catalyzed by L,L-diaminopimelate aminotransferase [PMID 16361515]. Lysine biosynthesis occurs within chloroplasts. No evidence exists for extra plastidic location of the pathway [PMID 15652176].

General Background Several pathways have been recognized in bacteria, most algae, fungi and higher plants for the biosynthesis of lysine. They are divided into two groups - the diaminopimelate (DAP) pathways, and the L-2-aminoadipate (AAA) pathways. In the pathways that belong to the DAP group, lysine is produced from aspartate (along with methionine, threonine and isoleucine). All of these pathways share the upper segments, which include the four steps required for conversion of L-aspartate to (S)-2,3,4,5-tetrahydrodipicolinate. They also share the last step, which is the conversion of the intermediate meso-diaminopimelate (D,L-DAP, or meso-DAP) to lysine. However, these pathways differ in the routes leading from (S)-2,3,4,5-tetrahydrodipicolinate to meso-diaminopimelate. The four variations include: (I) the succinylase variant (see L-lysine biosynthesis I), which involves succinylated intermediates. In this route (S)-2,3,4,5-tetrahydrodipicolinate is coverted to meso-diaminopimelate in four enzymatic steps. (II) the acetylase variant (see L-lysine biosynthesis II), which involves acetylated intermediates. This route also involves four enzymatic steps for the conversion of (S)-2,3,4,5-tetrahydrodipicolinate to meso-diaminopimelate. (III) the dehydrogenase variant (see L-lysine biosynthesis III), in which (S)-2,3,4,5-tetrahydrodipicolinate is converted to meso-diaminopimelate in a single enzymatic step. (IV) the diaminopimelate-aminotransferase variant (see L-lysine biosynthesis VI), in which (S)-2,3,4,5-tetrahydrodipicolinate is converted to meso-diaminopimelate in two steps.

(VI) the L,L-diaminopimelate aminotransferase variant (this pathway), in which (S)-2,3,4,5-tetrahydrodipicolinate is converted to L,L-diaminopimelate in a single step. In addition to lysine, the pathways in this group also produce meso-DAP, which is an important metabolite on its own (for example, as a constituent of bacterial cell wall peptidoglycan). The two other pathways belong to the L-2-aminoadipate group. They are found in organisms that have no requirement for meso-DAP, as it is not a component of their cell walls. These pathways also share the first segments, leading to the synthesis of the intermediate α-aminoadipate. However, in yeast and fungi, as well as Euglena, the pathway continues with the key enzyme α-aminoadipate reductase, leading to the intermediate saccharopine (see L-lysine biosynthesis IV), while in prokaryotes the pathway continues in a path similar to bacterial arginine biosynthesis (see L-lysine biosynthesis V). Most of the bacteria which have been investigated in detail appear to utilize only one of these pathways [PMID 1906065]. A few exceptions include Paenibacillus macerans, in which variants (II) and (III) seem to coexist, and Corynebacterium glutamicum, in which variant (I) and (III) coexist [PMID 1906065]. Lysine is one of the 10 essential amino acids that mammals are unable to synthesize, and must therefore acquire in their diets. 

Note: Enzymes supported by experimental evidence are shown in bold on pathway diagrams. We have also incorporated genes that were computationally annotated as enzymes, as well as their assignments to pathways from species-specific pathway databases such as aracyc (Arabidopsis thaliana col) or ricecyc (Oryza sativa Japonica Group).

The existence of the pathway in the listed species may have only been computationally predicted by species-specific pathway databases. Click the evidence icons next to the pathway to see more details.
